Organism: Homo sapiens

Regulation collected from pathway and interaction resources:
1. AR (Androgen receptor) regulates transcription of [this gene product] [HTRIdb; PMID 20610535]
2. FOXP2 (Forkhead box protein P2) induces transcription of [this gene product] [TRRUST, DoRothEA confidence D; PMID 20858596]
3. TWIST1 (Twist-related protein 1) represses transcription of [this gene product] [ARACNe-GTEx, SIGNOR, TRRUST, DoRothEA confidence A; PMID 19051271]
4. TWIST2 (Twist-related protein 2) represses transcription of [this gene product] [ARACNe-GTEx, SIGNOR, TRRUST, DoRothEA confidence A; PMID 19051271]

Intercellular roles and location: ecm, intracellular, receptor, secreted

Target: SRPX
Identifier: P78539
Protein name: Sushi repeat-containing protein SRPX